Reaction catalysed:
- holo-[2-methylbutanoate polyketide synthase] + 2 malonyl-CoA + S-adenosyl-L-methionine + 2 NADPH + 3 H(+) = (S)-2-methylbutanoyl-[2-methylbutanoate polyketide synthase] + S-adenosyl-L-homocysteine + 2 CO2 + 2 NADP(+) + 2 CoA + H2O
Rhea reactions: holo-[2-methylbutanoate polyketide synthase] + 2 malonyl-CoA + S-adenosyl-L-methionine + 2 NADPH + 3 H(+) = (S)-2-methylbutanoyl-[2-methylbutanoate polyketide synthase] + S-adenosyl-L-homocysteine + 2 CO2 + 2 NADP(+) + 2 CoA + H2O (RHEA:42852)
Cofactors recorded on its proteins: pantetheine 4'-phosphate (4)
Pathways recorded on its proteins:
- Polyketide biosynthesis; lovastatin biosynthesis (3)
- Polyketide biosynthesis (1)

Swiss-Prot proteins (4 in 4 organisms):
- Aspergillus terreus: lovF (Q9Y7D5)
- Aspergillus terreus (strain NIH 2624 / FGSC A1156): lovF (Q0C8L6)
- Monascus pilosus (Red mold): mokB (Q3S2U6)
- Penicillium citrinum: mlcB (Q8J0F5)

This is EC 2.3.1.244, 2-methylbutanoate polyketide synthase.
Class: Transferases (EC 2.-.-.-) > Acyltransferases (EC 2.3.-.-) > Transferring groups other than amino-acyl groups (EC 2.3.1.-)
Comments:
- This polyketide synthase enzyme forms the (S)-2-methylbutanoate side chain during lovastatin biosynthesis by the filamentous fungus Aspergillus terreus.
- The overall reaction comprises a single condensation reaction followed by alpha-methylation, beta-ketoreduction, dehydration, and alpha,beta enoyl reduction.
